MNXR147738: N-acyl-D-glucosamine 2-epimerase

Reaction: N-Acyl-D-mannosamine (MNXM731942) = N-acyl-D-glucosamine (MNXM737380)
Not balanced or not checked.
EC numbers: 5.1.3.8 (N-acylglucosamine 2-epimerase)

The same reaction in each source database:
- KEGG R02652 (N-acyl-D-glucosamine 2-epimerase): N-Acyl-D-glucosamine <=> N-Acyl-D-mannosamine
